ACOT1 (Acyl-coenzyme A thioesterase 1, Q86TX2), Homo sapiens

Lipid metabolism enzyme curated in SwissLipids (SLP:000000613). Curated reactions: 9.

- H2O + decanoyl-CoA => decanoate + H+ + CoA [RHEA:40060]
- H2O + dodecanoyl-CoA => CoA + H+ + dodecanoate [RHEA:30136]
- tetradecanoyl-CoA + H2O => CoA + H+ + tetradecanoate [RHEA:40120]
- hexadecanoyl-CoA + H2O => CoA + hexadecanoate + H+ [RHEA:16646]
- H2O + octadecanoyl-CoA => CoA + octadecanoate + H+ [RHEA:30140]
- eicosanoyl-CoA + H2O => CoA + H+ + eicosanoate [RHEA:40148]
- (9Z)-octadecenoyl-CoA + H2O => H+ + (9Z)-octadecenoate + CoA [RHEA:40140]
- H2O + (9Z)-hexadecenoyl-CoA => CoA + (9Z)-hexadecenoate + H+ [RHEA:40132]
- (9E)-octadecenoyl CoA + H2O => H+ + CoA + (9E)-octadecenoate [RHEA:40724]